Mercaptopurine
organism not stated, Comparative Toxicogenomics Database, MeSH D015122

Interactions in context:
- TPMT protein affects the metabolism of Mercaptopurine (PMID 16044099)
- XDH protein affects the metabolism of Mercaptopurine (PMID 15493119)
